Type: chemical
Organism: Homo sapiens

Targets:
- [this chemical] up-regulates the activity of HTR1A by chemical activation. PMID 9760039

Regulator: 2-(4-(4,4-Bis(4-fluorophenyl)butyl)-1-piperazinyl)-3-pyridinecarboxylic acid methyl ester
Identifier: CID:127728